One subsystem of OptFlux repository model iLC915, a genome-scale metabolic model of Komagataella phaffii GS115: 16 reactions and 21 genes.

- Tryparedoxin + ROOH_HO2R → H2O_H2O + Tryparedoxin disulfide + ROH_HOR in the cytoplasm. tryparedoxin:hydroperoxide oxidoreductase, encoded by (PAS_chr3_0906 or PAS_chr1-1_0155) or PAS_chr2-2_0220.
- H2O_H2O + Cys-Gly_C5H10N2O3S → L-Cysteine_C3H7NO2S + Glycine_C2H5NO2 in the cytoplasm. L-cysteinylglycine dipeptidase, encoded by (((((PAS_chr3_0388 or PAS_chr2-1_0667) or PAS_chr2-2_0159) or PAS_chr1-1_0111) or PAS_chr1-4_0468) or PAS_chr2-1_0652) or PAS_chr2-2_0380.
- gamma-L-Glutamyl-L-cysteine_C8H14N2O5S + Glycine_C2H5NO2 + ATP_C10H16N5O13P3 → ADP_C10H15N5O10P2 + Orthophosphate_H3PO4 + Glutathione_C10H17N3O6S in the cytoplasm. gamma-L-glutamyl-L-cysteine:glycine ligase (ADP-forming), encoded by PAS_chr1-4_0496.
- H2O2_H2O2 + 2 Glutathione_C10H17N3O6S → 2 H2O_H2O + Glutathione disulfide_C20H32N6O12S2 in the cytoplasm. glutathione:hydrogen-peroxide oxidoreductase, encoded by PAS_chr2-2_0382.
- H2O_H2O + Glutathione_C10H17N3O6S → L-Glutamate_C5H9NO4 + Cys-Gly_C5H10N2O3S in the cytoplasm. glutathione gamma-glutamylaminopeptidase, encoded by PAS_chr3_0561.
- L-Cysteine_C3H7NO2S + L-Glutamate_C5H9NO4 + ATP_C10H16N5O13P3 → ADP_C10H15N5O10P2 + Orthophosphate_H3PO4 + gamma-L-Glutamyl-L-cysteine_C8H14N2O5S in the cytoplasm. L-glutamate:L-cysteine gamma-ligase (ADP-forming), encoded by PAS_chr1-1_0184.
- gamma-L-Glutamyl-L-cysteine_C8H14N2O5S ⇌ L-Cysteine_C3H7NO2S + 5-Oxoproline_C5H7NO3 in the cytoplasm. (5-L-Glutamyl)-L-amino-acid 5-glutamyltransferase (cyclizing), no gene assigned.
- 2 H2O_H2O + 5-Oxoproline_C5H7NO3 + ATP_C10H16N5O13P3 → ADP_C10H15N5O10P2 + Orthophosphate_H3PO4 + L-Glutamate_C5H9NO4 in the cytoplasm. 5-oxo-L-proline amidohydrolase (ATP-hydrolysing), encoded by PAS_chr2-2_0423.
- NADPH_C21H30N7O17P3 + Glutathione disulfide_C20H32N6O12S2 + H+_H → NADP+_C21H29N7O17P3 + 2 Glutathione_C10H17N3O6S in the cytoplasm. glutathione:NAD+ oxidoreductase, encoded by PAS_chr3_1011.
- NADP+_C21H29N7O17P3 + Isocitrate_C6H8O7 → 2-Oxoglutarate_C5H6O5 + CO2_CO2 + NADPH_C21H30N7O17P3 + H+_H in the cytoplasm. Isocitrate:NADP+ oxidoreductase (decarboxylating), encoded by PAS_chr2-1_0580.
- Trypanothione disulfide_C27H47N9O10S2 + NADPH_C21H30N7O17P3 + H+_H → Trypanothione_C27H49N9O10S2 + NADP+_C21H29N7O17P3 in the cytoplasm. trypanathione:NADP+ oxidoreductase, no gene assigned.
- Trypanothione_C27H49N9O10S2 + ROOH_HO2R → H2O_H2O + Trypanothione disulfide_C27H47N9O10S2 + ROH_HOR in the cytoplasm. trypanothione:hydroperoxide oxidoreductase, encoded by (PAS_chr3_0906 or PAS_chr1-1_0155) or PAS_chr2-2_0220.
- Tryparedoxin + Ribonucleoside diphosphate_C5H11O10P2R → H2O_H2O + Tryparedoxin disulfide + 2'-Deoxyribonucleoside diphosphate_C5H11O9P2R in the cytoplasm. 2'-deoxyribonucleoside-diphosphate:tryparedoxin-disulfide, encoded by (PAS_chr1-1_0282 or PAS_chr4_0197) or PAS_chr2-1_0209.
- (5-L-Glutamyl)-peptide + Amino acid_C2H4NO2R ⇌ 5-L-Glutamyl amino acid_C7H11N2O5R + Peptide in the cytoplasm. (5-L-glutamyl)-peptide:amino-acid 5-glutamyltransferase, encoded by PAS_chr3_0561.
- Cadaverine_C5H14N2 + S-Adenosylmethioninamine_C14H23N6O3S → Aminopropylcadaverine_C8H21N3 + 5'-Methylthioadenosine_C11H15N5O3S in the cytoplasm. S-adenosylmethioninamine:cadaverine 3-aminopropyltransferase, encoded by PAS_chr2-1_0885.
- NADPH_C21H30N7O17P3 + H+_H + Glutathione disulfide_C20H32N6O12S2 → NADP+_C21H29N7O17P3 + 2 Glutathione_C10H17N3O6S in the mitochondria. glutathione:NAD+ oxidoreductase, encoded by PAS_chr3_1011.

Genes: PAS_chr2-1_0580, PAS_chr3_0906, PAS_chr1-1_0155, PAS_chr2-2_0220, PAS_chr2-2_0382, PAS_chr1-1_0282, PAS_chr4_0197, PAS_chr2-1_0209, PAS_chr1-1_0184, PAS_chr1-4_0496, PAS_chr3_0388, PAS_chr2-1_0667, PAS_chr2-2_0159, PAS_chr1-1_0111, PAS_chr1-4_0468, PAS_chr2-1_0652, PAS_chr2-2_0380, PAS_chr3_0561, PAS_chr2-2_0423, PAS_chr3_1011, PAS_chr2-1_0885

Subsystem: Glutathione metabolism